Organism: Arabidopsis thaliana
Category: Metabolite Pathway / Metabolic

Summary
Tropane, piperidine, and pyridine alkaloids are alkaloid compounds found in some plants containing a tropane, piperidine, or pyridine ring respectively . In Arabidopsis thaliana, the tropane, piperidine and pyridine alkaloid biosynthesis pathway consists of several separate reactions that are known. L-phenylalanine, which may be sourced from the phenylalanine, tyrosine, and tryptophan biosynthesis pathway or the phenylalanine metabolism pathway, may reversibly react with oxoglutaric acid to produce phenylpyruvate (aka. 2-oxo-3-phenylpropanoic acid) and L-glutamic acid. This reaction may be catalyzed by tyrosine aminotransferase, aspartate aminotransferase, or histidinol phosphate aminotransferase. Primary amine oxidase may catalyze the reactions of N-methylputrescine or cadaverine with oxygen and hydrogen to produce hydrogen peroxide, ammonia, and either 1-methylpyrrolinium or 5-aminopentanal respectively. Tropinone may react with hydrogen and NADPH to produce tropine and NADP, with catalyzation by tropinone reductase.

Reactions
1. L-Phenylalanine [Cytoplasm] + Oxoglutaric acid [Cytosol] <=> 2-Oxo-3-phenylpropanoic acid (Mixture oxo and keto) [Chloroplast] + L-Glutamic acid [Cytoplasm]; catalysed by Histidinol-phosphate aminotransferase 1, chloroplastic (HPA1) in Chloroplast, Aspartate aminotransferase, cytoplasmic (ASP4, ASP2) in Cytoplasm, Tyrosine aminotransferase (AT5G36160) in Cytosol
2. Hydrogen Ion + Oxygen + N-Methylputrescine => Hydrogen peroxide + Ammonia + 1-Methylpyrrolinium; catalysed by Primary amine oxidase (AO1)
3. Hydrogen Ion + Tropinone + NADPH => Tropine + NADP; catalysed by Tropinone reductase homolog At5g06060 (AT5G06060); EC 1.1.1.206
4. Water + Oxygen + Cadaverine => 5-Aminopentanal + Hydrogen peroxide + Ammonia; catalysed by Primary amine oxidase (AO1)

Linked pathways
Phenylalanine metabolism via L-Phenylalanine; Phenylalanine, tyrosine and tryptophan biosynthesis via L-Phenylalanine

Proteins
Tropinone reductase homolog At5g06060 (AT5G06060, Q9LHT0); Tyrosine aminotransferase (AT5G36160, Q9LVY1); Histidinol-phosphate aminotransferase 1, chloroplastic (HPA1, B9DHD3); Primary amine oxidase 1 (AO1, O23349); Aspartate aminotransferase, cytoplasmic isozyme 1 (ASP2, P46645); Aspartate aminotransferase, cytoplasmic isozyme 2 (ASP4, P46646)

Metabolites
1-Methylpyrrolinium; 2-Oxo-3-phenylpropanoic acid (Mixture oxo and keto); 5-Aminopentanal; Ammonia; Cadaverine; Hydrogen Ion; Hydrogen peroxide; L-Glutamic acid; L-Phenylalanine; N-Methylputrescine; NADP; NADPH; Oxoglutaric acid; Oxygen; Tropine; Tropinone; Water

References
PMID 9535706, PMID 21511809, PMID 21188077, PMID 25883242, PMID 9681017, PMID 27862469, PMID 14593172, PMID 19027726, PMID 7894512, PMID 11130714, PMID 11130712

Pathway: Tropane, Piperidine, and Pyridine Alkaloid Biosynthesis (SMP0063474, PW064436)